Reaction: 1,4-Dihydroxynaphthalene <=> 1,4-Naphthoquinone
KEGG reaction R07019

## Equation
1,4-Dihydroxynaphthalene <=> 1,4-Naphthoquinone

## Compounds
- 1,4-Naphthoquinone (C02617, C10H6O2)
- 1,4-Dihydroxynaphthalene (C14785, C10H8O2)

## Substrate-product pairs
- 1,4-Naphthoquinone / 1,4-Dihydroxynaphthalene (RC01717)

## Pathways
- Metabolism of xenobiotics by cytochrome P450 (map00980)

## Comment
- unclear reaction
